# liaR regulon

Organism: Bacillus subtilis subsp. subtilis str. 168
Source: Abasy Atlas

Activated targets (10):
- yhcZ (BSU09330), transcriptional regulator: weak evidence
- yhcY (BSU09320), sensor histidine kinase: weak evidence
- liaR (BSU33080), transcriptional regulatory protein LiaR: weak evidence
- liaS (BSU33090), sensor histidine kinase: weak evidence
- ydhE (BSU05720), UDP-glucosyltransferase YdhE: weak evidence
- liaF (BSU33100), LiaR negative effector LiaF: weak evidence
- liaG (BSU33110), protein LiaG: weak evidence
- azr (BSU09340), oxidoreductase, NAD(P)H-FMN and ferric iron reductase (azoreductase): weak evidence
- liaH (BSU33120), lia operon expression modulator LiaH: weak evidence
- liaI (BSU33130), protein LiaI: weak evidence

Regulator gene: BSU33080, two-component response regulator [YvqE] responding to cell wall stress
